Respiratory syncytial virus genome replication

Organism: Homo sapiens
Source: Reactome R-HSA-9834752

Replication of the negative sense genomic RNA of the human respiratory syncytial virus (RSV) occurs through the positive sense intermediate, also known as antigenomic RNA. RNA synthesis is performed by the RNA-dependent RNA polymerase (RdRP) complex composed at a minimum of the L protein, which is the catalytic subunit of RdRP, and P protein. Protein M2-1 that acts as a processivity factor is described as a consitutive RdRP subunit by some and as an accessory RdRP subunit by other studies (reviewed in Fearns and Deval 2016). Replication of both genomic and antigenomic RNA depends on encapsidation by protein N, which has regions that interact with both protein P and protein L. Encapsidation protects genomic and antigenomic RNA from degradation as these RNAs do not possess the 5' cap and the poly(A) tail. Replication occurs after primary transcription. Accumulation of the protein M2-2 is responsible for the shift of RNA synthesis from transcription to replication through a mechanism that has not been fully elucidated (For review, refer to Collins and Melero 2011, Battles and McLellan 2019).
PMID: 30723301, 27575793, 21963675

Part of: Respiratory syncytial virus (RSV) genome replication, transcription and translation

Steps, following the curated links (steps without a link are placed after those that make their inputs):

1. Synthesis of antigenomic RNA of human respiratory syncytial virus
Inputs: NTP(4-) + RdRP:p-M2-1:hRSV A nucleocapsid
Outputs: hRSV A antigenomic (+)ssRNA (KT992094)
Compartment: cytosol
Catalyst: RdRP:p-M2-1:hRSV A nucleocapsid, RNA-directed RNA polymerase activity (active unit: L:Mg2+) (EC 2.7.7.48)
Activators (+): HSP90 dimer (active unit: HSP90 dimer) | M2-2
After the primary round of transcription, accumulation of the M2-2 protein leads to a rearrangement of the ribonucleocapsid of the human respiratory syncytial virus (RSV), likely through direct interaction of M2-2 with the ribonucleocapid (Blanchard et al. 2020). M2-2 promotes the switch from transcription of viral genes to replication of the viral genome for virion assembly (Bermingham et and Collins 1999) through M2-2-mediated structural rearrangement of the nucleocapsid (Blanchard et al. 2020). M2-2 does not interfere with the secondary round of transcription. The mechanism of M2-2 action has not been elucidated (Blanchard et al. 2020). The level of M2-2 expression has to be tightly regulated as overexpression of M2-2 inhibits replication (Cheng et al. 2005). RSV lacking M2-2 grows less efficiently, with reduced production of genomic RNA and increased production of viral proteins (Bermingham and Collins 1999).
The replication of the RSV negative sense single stranded RNA genome proceeds through synthesis of a positive sense RNA genome intermediate, also known as antigenomic RNA. Antigenomic RNA is produced at very low levels (Blanchard et al. 2020).
A cis element in the first 11 nucleotides of the 44 nucleotide-long leader region at the 3' terminus of the negative sense RSV genome is needed for the initiation of the replication. Nucleotides 16-34 of the leader region are needed for production of the full-length positive-sense RSV antigenome and encapsidation of the antigenome, which happens concurrently with replication (McGivern et al. 2005).
M2-1 acts as a transcription processivity factor and its function depends on the Cys3-His1 motif consisting of 3 conserved cysteine residues C7, C15, and C21, and one conserved histidine residue, H25 (Tang et al. 2001).
The RNA-dependent RNA polymerase (RdRP) complex of RSV starts the replication of viral RNA by incorporating the correct first nucleotide (ATP) independently of the template allowing highly accurate initiation of replication (Noton et al. 2010).
Replication of RSV is positively regulated by the heat shock protein, HSP90, which has been shown to bind directly to the viral L polymerase (Geller et al. 2013; Munday et al. 2015).
Where:
  NTP(4-) = nucleoside 5'-triphoshate(4-)
  RdRP:p-M2-1:hRSV A nucleocapsid = complex of hRSV A nucleocapsid, RdRP:p-M2-1
  hRSV A nucleocapsid = complex of hRSV A genomic (-)ssRNA (KT992094), 80 Protein N hendecamer, 129 Protein N decamer
  Protein N hendecamer = complex of 11 p-N
  p-N: with O4'-phospho-L-tyrosine at 38
  Protein N decamer = complex of 10 p-N
  RdRP:p-M2-1 = complex of p-M2-1 tetramer, RdRP
  p-M2-1 tetramer = complex of 4 p-M2-1:Zn2+
  p-M2-1:Zn2+ = complex of p-M2-1, Zn2+
  p-M2-1: with O-phospho-L-serine at 58, O-phospho-L-serine at 61
  RdRP = complex of L:Mg2+, P tetramer
  L:Mg2+ = complex of Nascent L, Mg2+
  P tetramer = complex of 4 p-P
  p-P: with O-phospho-L-serine at 54, O-phospho-L-serine at 116, O-phospho-L-serine at 117, O-phospho-L-serine at 119, O-phospho-L-serine at 156, O-phospho-L-serine at 232, O-phospho-L-serine at 237, O-phospho-L-threonine at 108
  HSP90 dimer = complex of 2 HSP90AA1,HSP90AB1
  HSP90AA1,HSP90AB1 = any of HSP90AA1(2-732), HSP90AB1(2-724)
PMID: 15681446, 16254330, 33031461, 10500164, 23460813, 11689613, 20479224
Followed by: step 4, step 5

2. Packaging of antigenomic RNA of human respiratory syncytial virus
Inputs: Protein N hendecamer + Protein N decamer + hRSV A antigenomic (+)ssRNA (KT992094) + RdRP:p-M2-1
Outputs: RdRP:p-M2-1:antigenomic hRSV A nucleocapsid
Compartment: cytosol
Encapsidation of the antigenome (+ssRNA) of the human respiratory syncytial virus (RSV) A happens concurrently with replication (McGivern et al. 2005).
Where:
  RdRP:p-M2-1:antigenomic hRSV A nucleocapsid = complex of Antigenomic hRSV A nucleocapsid, RdRP:p-M2-1
  Antigenomic hRSV A nucleocapsid = complex of 80 Protein N hendecamer, 129 Protein N decamer, hRSV A antigenomic (+)ssRNA (KT992094)
PMID: 15681446

3. Abortive replication of hRSV A
Inputs: NTP(4-) + RdRP:p-M2-1:antigenomic hRSV A nucleocapsid
Outputs: hRSV A cbVGs (RNA)
Compartment: cytosol
Catalyst: RdRP:p-M2-1:antigenomic hRSV A nucleocapsid, RNA-directed RNA polymerase activity (active unit: L:Mg2+) (EC 2.7.7.48)
During replication, human respiratory syncytial virus (RSV) A, similar to other negative sense RNA viruses, generates defective viral genomes (DVGs) as byproducts. DVGs have immunostimulatory effects, and were therefore originally called immunostimulatory DVGs (iDVGs) (Sun et al. 2015). Due to the underlying mechanism for generation of iDVGs in negative sense, single stranded RNA viruses, which involves slipping of viral RNA-driven RNA polymerase (RdRP) complex from the antigenome (+) template and then resuming of synthesis by copying the 5’ portion of the daughter strand that it is synthesizing (copy-back), iDVGs are called copy-back viral genomes (cbVGs) and are characterized by the presence of double-stranded regions (Lazzarini et al. 1981). Accumulation and diversification of cbVGs affects viral replication and response of the host's immune system to the infection (Felt et al. 2022).
Where:
  hRSV A cbVGs (RNA) = any of RSV 5'-ppp dsRNA, copy-back structured (U39662), hRSV copy-back structured dsRNA (KT992094)
PMID: 26336095, 7037195, 36325033

4. Synthesis of negative sense genomic RNA of respiratory syncytial virus
Inputs: NTP(4-) + RdRP:p-M2-1:antigenomic hRSV A nucleocapsid
Outputs: Replicated hRSV A genomic (-)ssRNA (KT992094)
Compartment: cytosol
Catalyst: RdRP:p-M2-1:antigenomic hRSV A nucleocapsid, RNA-directed RNA polymerase activity (active unit: L:Mg2+) (EC 2.7.7.48)
Replication of antigenomic RNA (+ssRNA) of human respiratory syncytial virus (RSV) A, just like replication of genomic RNA, depends on encapsidation by the protein N, which has regions that interact with both protein P and protein L. Encapsidation protects genomic and antigenomic RNA from degradation as these RNAs do not possess the 5' cap and the poly(A) tail. At least 10-times more progeny genome is produced than antigenome, due to a stronger antigenome promoter and due to the genome being used as a template for both transcription and antigenome synthesis (Fearns et al. 2000; Hanley et al. 2010).
PMID: 20701943, 10846082
Followed by: step 5

5. Formation of hRSV A dsRNA intermediate form
Inputs: Replicated hRSV A genomic (-)ssRNA (KT992094) + hRSV A antigenomic (+)ssRNA (KT992094)
Outputs: hRSV A dsRNA intermediate form
Compartment: cytosol
Based on findings that replication of human respiratory syncytial virus (RSV) A can be inhibited by components of the innate immune system that sense double-stranded RNA (dsRNA), such as OAS2 (Behera et al. 2002), dsRNA intermediates are believed to be produced during RSV replication in host cells (reviewed in van Royen et al. 2022). Considering that packaging of RSV antigenomic RNA occurs concurrently with replication (Cirino et al. 1997; McGivern et al. 2005), that antigenomic RNA is produced in much smaller quantities than genomic RNA (Blanchard et al. 2020), and that existence of RSV genomic dsRNA intermediates has not been explicitly demonstrated experimentally, such intermediates are likely produced in small amounts, possibly as byproducts of viral replication.
Instead of acting on genomic dsRNA intermediates, OAS2 may target dsRNA segments in the secondary structure of RSV mRNAs, in particular M2-2 mRNA (Cirino et al. 1997).
Where:
  hRSV A dsRNA intermediate form = complex of Replicated hRSV A genomic (-)ssRNA (KT992094), hRSV A antigenomic (+)ssRNA (KT992094)
PMID: 15681446, 11980899, 33031461, 35216012, 9050883
Leads on, in another pathway, to: OAS2 binds viral dsRNA (in RSV-host interactions)

Participating genes (2): HSP90AA1, HSP90AB1
Human respiratory syncytial virus A genes: KT992094, U39662
Human respiratory syncytial virus A2 genes: L, M2-1, M2-2, N, P